Type: small molecule
Organism: Homo sapiens

Curated causal relations that act on it:
Nucleolar ribonuclease P complex (complex: RPP25, RPP40, POP7, RPP14, POP4, RPP38, RPP30, RPP21, POP1, POP5) up-regulates the quantity of [this small molecule] by chemical modification.
  Evidence (PMID 30454648; Homo sapiens): Ribonuclease (RNase) P is a ubiquitous ribozyme that cleaves the 5' leader from precursor tRNAs. Here, we report cryo-electron microscopy structures of the human nuclear RNase P alone and in complex with tRNAVal. Human RNase P is a large ribonucleoprotein complex that contains 10 protein components and one catalytic RNA.

RNA Polymerase III (complex: POLR3A, POLR1C, POLR3G, CRCP, POLR3D, POLR1D, POLR2E, POLR2H, POLR2K, POLR2F, POLR2L, POLR3C, POLR3F, POLR3E, POLR3B, POLR3K, POLR3H) up-regulates the quantity of [this small molecule] by chemical modification.
  Evidence (PMID 27911719; Homo sapiens): RNAPIII is specialized for transcription of short, abundant nonprotein-coding RNA transcripts. In addition to all tRNAs, RNAPIII transcribes the 5S rRNA and other essential RNAs, including the U6 small nuclear RNA (snRNA), the snR52 small nucleolar RNA and the RNA components of the signal recognition particle (SRP1) and RNase P (RPR1)

SARS1 (Serine--tRNA ligase, cytoplasmic) down-regulates the quantity of [this small molecule] by chemical modification.
  Evidence (PMID 24095058; Homo sapiens): As a member of the aminoacyl-tRNA synthetase family, seryl-tRNA synthetase (SerRS) catalyzes the aminoacylation reaction that charges serine onto its cognate tRNA for protein synthesis

Regulated entity: tRNA(Ser)
Identifier: CHEBI:29179